diacylglyceryl-N,N,N-trimethylhomoserine (16:0/18:3(5Z,9Z,12Z)) (cpd30260) in ModelSEED biochemistry

Formed in:
- 2 NADH + O2 + 2 H+ + diacylglyceryl-N,N,N-trimethylhomoserine (16:0/18:2(9Z,12Z)) <=> 2 H2O + 2 NAD + diacylglyceryl-N,N,N-trimethylhomoserine (16:0/18:3(5Z,9Z,12Z)) (rxn34932)
Consumed in:
- 2 NADH + O2 + 2 H+ + diacylglyceryl-N,N,N-trimethylhomoserine (16:0/18:3(5Z,9Z,12Z)) <=> 2 H2O + 2 NAD + diacylglyceryl-N,N,N-trimethylhomoserine (16:0/18:4(5Z,9Z,12Z,15Z)) (rxn34937)